Curated chemical-gene interactions, Comparative Toxicogenomics Database
Organism: organism not stated

The compound results in decreased activity of protein:
- TBXAS1 (PMID 2790215)

Interactions in context:
- the compound binds to and results in decreased activity of TBXA2R protein (PMID 2790215)

Compound: ridogrel (MeSH C060219)
